Curated chemical-gene interactions, Comparative Toxicogenomics Database
Organism: organism not stated

The compound results in decreased activity of protein:
- IKBKB (PMID 21296074)

Compound: 2-((aminocarbonyl)amino)-5-(4-fluorophenyl)-3-thiophenecarboxamide (MeSH C499326)
